Organism: Bacillus subtilis 168
Source: BsubCyc 2.6

Reactions in order:
1. ATP [cytosol] + citS (BSU07580) product [cell envelope (sensu Gram-positive Bacteria)] => ADP [cytosol] + citS (BSU07580) product [cell envelope (sensu Gram-positive Bacteria)]
   no enzyme is linked to this step in the database
2. citS (BSU07580) product [cell envelope (sensu Gram-positive Bacteria)] + citT (BSU07590) product [cytosol] => citS (BSU07580) product [cell envelope (sensu Gram-positive Bacteria)] + citT (BSU07590) product [cytosol]
   no enzyme is linked to this step in the database

Genes (2): citS, citT

Pathway name: CitST two-component signal transduction system

Identifier: PWY8J2-10
Pathway class: Signal transduction pathways
